MNXR96940: 3-cis-2-trans-enoyl-CoA isomerase

Reaction: (2E)-tetradecenoyl-CoA (MNXM1104173) = a tetradecenoyl-CoA (n-C14:1CoA) (MNXM2290)
Mass and charge balanced.
Compounds:
- (2E)-tetradecenoyl-CoA (MNXM1104173; chebi:61405), C35H56N7O17P3S, charge -4, SMILES CCCCCCCCCCC/C=C/C(=O)SCCNC(=O)CCNC(=O)[C@H](O)C(C)(C)COP(=O)([O-])OP(=O)([O-])OC[C@H]1O[C@@H](N2C=NC3=C2N=CN=C3N)[C@H](O)[C@@H]1OP(=O)([O-])[O-]
- a tetradecenoyl-CoA (n-C14:1CoA) (MNXM2290; metacycM:CPD0-2228), C35H56N7O17P3S, charge -4, SMILES CCCCCCC=CCCCCCC(=O)SCCNC(=O)CCNC(=O)[C@H](O)C(C)(C)COP(=O)([O-])OP(=O)([O-])OC[C@H]1O[C@@H](N2C=NC3=C2N=CN=C3N)[C@H](O)[C@@H]1OP(=O)([O-])[O-]
EC numbers: 5.3.3.8 (Delta(3)-Delta(2)-enoyl-CoA isomerase)

The same reaction in each source database:
- BiGG CTECOAI6 (3-cis-2-trans-enoyl-CoA isomerase): Trans-Tetradec-2-enoyl-CoA = Tetradecenoyl-CoA (n-C14:1CoA)
